Reaction: D-Alanine + 6-Carboxyhexanoyl-CoA <-> Coenzyme A + CO2 + D-8-Amino-7-oxononanoate (SABIO-RK)

Mycobacterium tuberculosis: 8-amino-7-oxononanoate synthase (EC 2.3.1.47), bioF1 (P9WQ87). Source: Broad substrate stereospecificity of the Mycobacterium tuberculosis 7-keto-8-aminopelargonic acid synthase: Spectroscopic and kinetic studies (PMID 16769720).
  - D-Alanine + 6-Carboxyhexanoyl-CoA => D-8-Amino-7-oxononanoate + CO2 + Coenzyme A; recombinant; pH 7.7, 25 °C; concentration(D-Alanine) 0 to 0.08 M, concentration(unknown compound) 2.5e-06 M, Km(D-Alanine) 0.0002015 ± 2.4e-05 M, concentration(6-Carboxyhexanoyl-CoA) 0.0001 M, kcat/Km(D-Alanine) 17.7 ± 3 M^-1 s^-1, kcat 3600 ± 300 s^-1